ThiR regulon
Halorhabdus utahensis DSM 12940, RegPrecise 3

Biological process: Thiamine transport; Thiamine biosynthesis
Effector: Thiamine phosphate
Regulator family: [Other]
Regulator locus tag: Huta_2411, Huta_2715
Regulog: ThiR - Halobacteriales
Regulator type: Transcription factor
Regulation mode: repressor
Size: 5 genes in 3 operons
Method: comparative genomics reconstruction; positions are relative to the first gene's start codon

Regulated operons:
Operon thi4
  Site: GTACCACTAAGTGGTAT at -15 (score 5.4)
  thi4 (Huta_2718): Thiazole biosynthetic enzyme Thi4
Operon thiC
  Sites: GTATCACTAGGTTATAT at -43 (score 5.3); ATATAATCTAGTAGTAC at -30 (score 4.9)
  thiC (Huta_2472): Thiamin biosynthesis protein ThiC
Operon tenA1-tenA2-thiV
  Sites: GTATAATTTGGTAGTAT at -55 (score 4.9); GTATTAGTGAGTTATAA at -42 (score 4.2)
  tenA1 (Huta_0684): Thiaminase II (EC 3.5.99.2)
  tenA2 (Huta_0685): Thiaminase II (EC 3.5.99.2)
  thiV (Huta_0686): Predicted thiamin transporter ThiV, SSS family
